MNXR185173: isoflavone 2'-hydroxylase

Reaction: (S)-Dihydrodaidzein (MNXM11374) + Reduced flavin (MNXM728242) + O2 (MNXM735438) = (3R)-2'-hydroxydihydrodaidzein (MNXM2770) + Flavin (MNXM729101) + H2O (WATER)
Not balanced or not checked.
Compounds:
- (S)-Dihydrodaidzein (MNXM11374; keggC:C22557), C15H12O4, charge 0, SMILES O=C1C2=C(C=C(O)C=C2)OC[C@@H]1C1=CC=C(O)C=C1
- Reduced flavin (MNXM728242; seedM:cpd21035), C12H11N4O2*, charge 0, SMILES [*]N1C2=CC(C)=C(C)C=C2NC2C(=O)NC(=O)N=C21
- O2 (MNXM735438; chebi:15379), O2, charge 0, SMILES O=O
- (3R)-2'-hydroxydihydrodaidzein (MNXM2770; metacycM:2-HYDROXY-23-DIHYDRODAIDZEIN), C15H12O5, charge 0, SMILES O=C1C2=C(C=C(O)C=C2)OC[C@H]1C1=CC=C(O)C=C1O
- Flavin (MNXM729101; seedM:cpd11630), C12H9N4O2*, charge 0, SMILES [*]N1C2=CC(C)=C(C)C=C2N=C2C(=O)NC(=O)N=C21
- H2O (WATER; mnx:WATER), H2O, charge 0, SMILES [H]O[H]
EC numbers: 1.14.14.90 (isoflavone 2'-hydroxylase)

The same reaction in each source database:
- ModelSEED rxn43471: O2 + Reduced flavin + (S)-4',7-dihydroxyisoflavanone = H2O + H+ + 2'-Hydroxydihydrodaidzein + Flavin
